One subsystem of iIT341, a genome-scale metabolic model of Helicobacter pylori 26695: 13 reactions and 3 genes.

reaction | equation | compartment | EC | gene rule | PMID
Phosphoribosylaminoimidazole carboxylase (mutase rxn) | 5-amino-1-(5-phospho-D-ribosyl)imidazole-4-carboxylate <=> 5-phosphoribosyl-5-carboxyaminoimidazole | cytosol | 5.4.99.18 | - | -
Phosphoribosylaminoimidazole carboxylase | 5-amino-1-(5-phospho-D-ribosyl)imidazole + ATP + Bicarbonate <=> 5-phosphoribosyl-5-carboxyaminoimidazole + ADP + H+ + Phosphate | cytosol | 6.3.4.18 | - | -
IMP cyclohydrolase | H2O + IMP <=> 5-Formamido-1-(5-phospho-D-ribosyl)imidazole-4-carboxamide | cytosol | 2.1.2.3, 3.5.4.10 | - | -
Phosphoribosylaminoimidazolecarboxamide formyltransferase | 10-Formyltetrahydrofolate + 5-Amino-1-(5-Phospho-D-ribosyl)imidazole-4-carboxamide <=> 5-Formamido-1-(5-phospho-D-ribosyl)imidazole-4-carboxamide + 5,6,7,8-Tetrahydrofolate | cytosol | 2.1.2.3 | - | -
Phosphoribosylaminoimidazolesuccinocarboxamide synthase | 5-amino-1-(5-phospho-D-ribosyl)imidazole-4-carboxylate + L-Aspartate + ATP <=> (S)-2-[5-Amino-1-(5-phospho-D-ribosyl)imidazole-4-carboxamido]succinate + ADP + H+ + Phosphate | cytosol | 6.3.2.6 | - | -
Adenylosuccinate lyase | (S)-2-[5-Amino-1-(5-phospho-D-ribosyl)imidazole-4-carboxamido]succinate <=> 5-Amino-1-(5-Phospho-D-ribosyl)imidazole-4-carboxamide + Fumarate | cytosol | 4.3.2.2 | HP1112 | -
Phosphoribosylpyrophosphate synthetase | ATP + Alpha-D-Ribose 5-phosphate <=> AMP + H+ + 5-Phospho-alpha-D-ribose 1-diphosphate | cytosol | 2.7.6.1 | HP0742 | -
Glutamine phosphoribosyldiphosphate amidotransferase | L-Glutamine + H2O + 5-Phospho-alpha-D-ribose 1-diphosphate => L-Glutamate + Diphosphate + 5-Phospho-beta-D-ribosylamine | cytosol | 2.4.2.14 | - | -
Phosphoribosylglycinamide synthase | ATP + Glycine + 5-Phospho-beta-D-ribosylamine <=> ADP + N1-(5-Phospho-D-ribosyl)glycinamide + H+ + Phosphate | cytosol | 6.3.4.13 | HP1218 | -
Phosphoribosylglycinamide formyltransferase | 10-Formyltetrahydrofolate + N1-(5-Phospho-D-ribosyl)glycinamide => N2-Formyl-N1-(5-phospho-D-ribosyl)glycinamide + H+ + 5,6,7,8-Tetrahydrofolate | cytosol | 2.1.2.2 | - | -
Phosphoribosylformylglycinamidine synthase | ATP + N2-Formyl-N1-(5-phospho-D-ribosyl)glycinamide + L-Glutamine + H2O => ADP + 2-(Formamido)-N1-(5-phospho-D-ribosyl)acetamidine + L-Glutamate + H+ + Phosphate | cytosol | 6.3.5.3 | - | -
Phosphoribosylaminoimidazole synthase | ATP + 2-(Formamido)-N1-(5-phospho-D-ribosyl)acetamidine => ADP + 5-amino-1-(5-phospho-D-ribosyl)imidazole + 2 H+ + Phosphate | cytosol | 6.3.3.1 | - | -
GAR transformylase-T | ATP + Formate + N1-(5-Phospho-D-ribosyl)glycinamide => ADP + N2-Formyl-N1-(5-phospho-D-ribosyl)glycinamide + H+ + Phosphate | cytosol | 2.1.2.- | - | -

Genes: HP1112, HP1218, HP0742

Subsystem: IMP Synthesis